thymoquinone (part 2 of 2)
Homo sapiens, Comparative Toxicogenomics Database, MeSH C003466

- Lithium Chloride inhibits the reaction [thymoquinone results in decreased expression of VIM protein] (PMID 32112862)
- pyrazolanthrone inhibits the reaction [thymoquinone results in decreased expression of VIM protein] (PMID 27060453)
- XAV939 promotes the reaction [thymoquinone results in decreased expression of VIM protein] (PMID 32112862)
- thymoquinone inhibits the reaction [Lipopolysaccharides results in increased expression of XIAP protein] (PMID 31935363)
- thymoquinone promotes the reaction [cordycepin results in decreased expression of ZEB1 protein] (PMID 35774120)

Effects on cell and tissue processes:
- Acetylcysteine inhibits the reaction [thymoquinone results in increased activation of cysteine-type endopeptidase activity], in Kidney, Cell Line, Tumor (PMID 31298468)
- thymoquinone results in increased activation of cysteine-type endopeptidase activity, in Kidney, Cell Line, Tumor (PMID 31298468)
- 4-phenylbutyric acid inhibits the reaction [thymoquinone results in increased apoptotic process], in Urinary Bladder, Cell Line, Tumor (PMID 29981725)
- Acetylcysteine inhibits the reaction [thymoquinone results in increased apoptotic process], in Melanocytes, Cell Line, Tumor (PMID 34627931)
- benzyloxycarbonyl-valyl-alanyl-aspartic acid analog inhibits the reaction [thymoquinone results in increased apoptotic process], in Urinary Bladder, Cell Line, Tumor (PMID 29981725)
- thymoquinone results in increased apoptotic process, in Urinary Bladder, Cell Line, Tumor (PMID 29981725)
- thymoquinone results in increased apoptotic process, in Kidney, Cell Line, Tumor (PMID 31298468)
- thymoquinone results in increased apoptotic process, in Melanocytes, Cell Line, Tumor (PMID 34627931)
- thymoquinone results in increased autophagy, in Kidney, Cell Line, Tumor (PMID 31298468)
- thymoquinone results in decreased canonical Wnt signaling pathway involved in positive regulation of epithelial to mesenchymal transition, in Urothelium, Cell Line, Tumor (PMID 32112862)
- thymoquinone results in decreased cell aggregation, in Kidney, Cell Line, Tumor, Spheroids, Cellular (PMID 31298468)
- thymoquinone results in decreased cell growth, in Urinary Bladder, Cell Line, Tumor (PMID 29981725)
- thymoquinone results in decreased cell growth, in Kidney, Cell Line, Tumor (PMID 31298468)
- pyrazolanthrone inhibits the reaction [thymoquinone results in decreased cell migration], in Colon, Cell Line, Tumor (PMID 27060453)
- SB 203580 inhibits the reaction [thymoquinone results in decreased cell migration], in Colon, Cell Line, Tumor (PMID 27060453)
- thymoquinone results in decreased cell migration, in Colon, Cell Line, Tumor (PMID 27060453)
- [Benzo(a)pyrene co-treated with thymoquinone] results in decreased cell population proliferation, in Lung, Epithelial Cells, Cell Line, Tumor (PMID 24289642)
- [thymoquinone co-treated with Gemcitabine] results in decreased cell population proliferation, in Pancreas, Cell Line, Tumor (PMID 25841339)
- thymoquinone results in decreased cell population proliferation, in Pancreas, Cell Line, Tumor (PMID 25841339)
- thymoquinone results in decreased cell population proliferation, in Colon, Cell Line, Tumor (PMID 27060453)
- thymoquinone results in decreased cell population proliferation, in Urinary Bladder, Cell Line, Tumor (PMID 29981725)
- thymoquinone results in decreased cell population proliferation, in Melanocytes, Cell Line, Tumor (PMID 34627931)
- Acetylcysteine inhibits the reaction [thymoquinone results in decreased cellular metabolic process], in Kidney, Cell Line, Tumor (PMID 31298468)
- benzyloxycarbonylvalyl-alanyl-aspartyl fluoromethyl ketone inhibits the reaction [thymoquinone results in decreased cellular metabolic process], in Kidney, Cell Line, Tumor (PMID 31298468)
- juglone affects the reaction [thymoquinone results in decreased cellular metabolic process], in Pancreas, Cell Line, Tumor (PMID 32610056)
- thymoquinone affects the reaction [juglone results in decreased cellular metabolic process], in Pancreas, Cell Line, Tumor (PMID 32610056)
- thymoquinone inhibits the reaction [Diclofenac results in decreased cellular metabolic process], in HEK293 Cells (PMID 32220568)
- thymoquinone results in decreased cellular metabolic process, in Kidney, Cell Line, Tumor (PMID 31298468)
- thymoquinone results in decreased cellular metabolic process, in Pancreas, Cell Line, Tumor (PMID 32610056)
- thymoquinone results in decreased cellular metabolic process, in Melanocytes, Cell Line, Tumor (PMID 34627931)
- CTNNB1 protein inhibits the reaction [thymoquinone results in increased negative regulation of cell migration], in Urothelium, Cell Line, Tumor (PMID 32112862)
- thymoquinone results in increased negative regulation of cell migration, in Urothelium, Cell Line, Tumor (PMID 32112862)
- [thymoquinone results in increased negative regulation of transforming growth factor beta receptor signaling pathway] which results in increased negative regulation of cell migration, in Urothelium, Cell Line, Tumor (PMID 32112862)
- MAPK3 protein inhibits the reaction [thymoquinone results in increased negative regulation of cell population proliferation], in Hepatocytes, Cell Line, Tumor (PMID 34173702)
- SB 203580 inhibits the reaction [thymoquinone results in increased negative regulation of cell population proliferation], in Hepatocytes, Cell Line, Tumor (PMID 34173702)
- thymoquinone results in increased negative regulation of cell population proliferation, in Epidermis, Cell Line, Tumor (PMID 31433961)
- thymoquinone results in increased negative regulation of cell population proliferation, in Urothelium, Cell Line, Tumor (PMID 32112862)
- thymoquinone results in increased negative regulation of cell population proliferation, in Urothelium, Cell Line, Transformed (PMID 32112862)
- thymoquinone results in increased negative regulation of cell population proliferation, in Hepatic Stellate Cells, Cell Line, Transformed (PMID 31935363)
- thymoquinone results in increased negative regulation of cell population proliferation, in Hepatocytes, Cell Line, Tumor (PMID 34173702)
- CTNNB1 protein inhibits the reaction [thymoquinone results in increased negative regulation of epithelial to mesenchymal transition], in Urothelium, Cell Line, Tumor (PMID 32112862)
- Lithium Chloride inhibits the reaction [thymoquinone results in increased negative regulation of epithelial to mesenchymal transition], in Urothelium, Cell Line, Tumor (PMID 32112862)
- thymoquinone results in increased negative regulation of epithelial to mesenchymal transition, in Urothelium, Cell Line, Tumor (PMID 32112862)
- XAV939 promotes the reaction [thymoquinone results in increased negative regulation of epithelial to mesenchymal transition], in Urothelium, Cell Line, Tumor (PMID 32112862)
- thymoquinone results in increased negative regulation of mitochondrial membrane potential, in Hepatic Stellate Cells, Cell Line, Transformed (PMID 31935363)
- thymoquinone results in increased negative regulation of mitotic cell cycle, in Urothelium, Cell Line, Tumor (PMID 32112862)
- thymoquinone results in increased negative regulation of mitotic cell cycle, in Urothelium, Cell Line, Transformed (PMID 32112862)
- thymoquinone inhibits the reaction [TGFB1 protein results in increased negative regulation of protein serine/threonine kinase activity], in Hepatic Stellate Cells, Cell Line (PMID 27688165)
- thymoquinone results in increased negative regulation of transforming growth factor beta receptor signaling pathway, in Urothelium, Cell Line, Tumor (PMID 32112862)
- [thymoquinone results in increased negative regulation of transforming growth factor beta receptor signaling pathway] which results in decreased expression of CDH2 protein, in Urothelium, Cell Line, Tumor (PMID 32112862)
- [thymoquinone results in increased negative regulation of transforming growth factor beta receptor signaling pathway] which results in decreased expression of VIM protein, in Urothelium, Cell Line, Tumor (PMID 32112862)
- [thymoquinone results in increased negative regulation of transforming growth factor beta receptor signaling pathway] which results in increased expression of CDH1 protein, in Urothelium, Cell Line, Tumor (PMID 32112862)
- [thymoquinone co-treated with Diclofenac] results in decreased phospholipase A2 activity, in HEK293 Cells (PMID 32220568)
- MAPK3 protein inhibits the reaction [thymoquinone results in increased positive regulation of apoptotic DNA fragmentation], in Hepatocytes, Cell Line, Tumor (PMID 34173702)
- thymoquinone results in increased positive regulation of apoptotic DNA fragmentation, in Hepatocytes, Cell Line, Tumor (PMID 34173702)
- Acetylcysteine inhibits the reaction [thymoquinone results in increased positive regulation of apoptotic process], in Epidermis, Cell Line, Tumor (PMID 31433961)
- MAPK14 protein promotes the reaction [[[Temozolomide results in decreased susceptibility to Temozolomide] which affects the susceptibility to thymoquinone] which results in increased positive regulation of apoptotic process], in Astrocytes, Cell Line, Tumor (PMID 36176197)
- [[Temozolomide results in decreased susceptibility to Temozolomide] which affects the susceptibility to thymoquinone] which results in increased positive regulation of apoptotic process, in Astrocytes, Cell Line, Tumor (PMID 36176197)
- thymoquinone results in increased positive regulation of apoptotic process, in Epidermis, Cell Line, Tumor (PMID 31433961)
- thymoquinone results in increased positive regulation of apoptotic process, in Astrocytes, Cell Line, Tumor (PMID 36176197)
- thymoquinone results in increased positive regulation of apoptotic process, in Neural Stem Cells, Cell Line, Tumor (PMID 36176197)
- thymoquinone results in increased positive regulation of apoptotic process, in Oligodendroglia, Cell Line, Tumor (PMID 36176197)
- thymoquinone inhibits the reaction [[Temozolomide results in decreased susceptibility to Temozolomide] inhibits the reaction [Temozolomide results in increased positive regulation of cell death]], in Astrocytes, Cell Line, Tumor (PMID 36176197)
- thymoquinone inhibits the reaction [Lipopolysaccharides results in increased positive regulation of collagen biosynthetic process], in Hepatic Stellate Cells, Cell Line, Transformed (PMID 31935363)
- [[Temozolomide results in decreased susceptibility to Temozolomide] which affects the susceptibility to thymoquinone] which results in increased positive regulation of ERK1 and ERK2 cascade, in Astrocytes, Cell Line, Tumor (PMID 36176197)
- thymoquinone inhibits the reaction [TGFB1 protein results in increased positive regulation of hepatic stellate cell activation], in Hepatic Stellate Cells, Cell Line (PMID 27688165)
- Anisomycin promotes the reaction [thymoquinone results in increased positive regulation of p38MAPK cascade], in Hepatocytes, Cell Line, Tumor (PMID 34173702)
- SB 203580 inhibits the reaction [thymoquinone results in increased positive regulation of p38MAPK cascade], in Hepatocytes, Cell Line, Tumor (PMID 34173702)
- [Temozolomide results in decreased susceptibility to Temozolomide] promotes the reaction [thymoquinone results in increased positive regulation of p38MAPK cascade], in Astrocytes, Cell Line, Tumor (PMID 36176197)
- [[Temozolomide results in decreased susceptibility to Temozolomide] which affects the susceptibility to thymoquinone] which results in increased positive regulation of p38MAPK cascade, in Astrocytes, Cell Line, Tumor (PMID 36176197)
- thymoquinone results in increased positive regulation of p38MAPK cascade, in Hepatocytes, Cell Line, Tumor (PMID 34173702)
- thymoquinone results in increased positive regulation of p38MAPK cascade, in Astrocytes, Cell Line, Tumor (PMID 36176197)
- thymoquinone inhibits the reaction [Lipopolysaccharides results in increased positive regulation of reactive oxygen species biosynthetic process], in Hepatic Stellate Cells, Cell Line, Transformed (PMID 31935363)
- thymoquinone results in increased positive regulation of reactive oxygen species biosynthetic process, in Epidermis, Cell Line, Tumor (PMID 31433961)
- [thymoquinone co-treated with Diclofenac] results in decreased prostaglandin-endoperoxide synthase activity, in HEK293 Cells (PMID 32220568)
- [thymoquinone co-treated with Diclofenac] affects prostaglandin metabolic process, in HEK293 Cells (PMID 32220568)
- [[thymoquinone co-treated with Diclofenac] affects prostaglandin metabolic process] which results in decreased abundance of Dinoprostone, in HEK293 Cells (PMID 32220568)
- thymoquinone inhibits the reaction [Lipopolysaccharides results in increased protein lipidation involved in autophagosome assembly], in Hepatic Stellate Cells, Cell Line, Transformed (PMID 31935363)
- thymoquinone affects reactive oxygen species biosynthetic process, in Kidney, Cell Line, Tumor, Intracellular Space (PMID 31298468)
- [thymoquinone affects reactive oxygen species biosynthetic process] which results in increased abundance of Reactive Oxygen Species, in Kidney, Cell Line, Tumor, Intracellular Space (PMID 31298468)
- Acetylcysteine inhibits the reaction [thymoquinone affects reactive oxygen species metabolic process], in Keratinocytes, Cell Line (PMID 24355171)
- Acetylcysteine inhibits the reaction [[thymoquinone affects reactive oxygen species metabolic process] which results in increased abundance of Reactive Oxygen Species], in Melanocytes, Cell Line, Tumor, Intracellular Space (PMID 34627931)
- thymoquinone affects reactive oxygen species metabolic process, in Keratinocytes, Cell Line (PMID 24355171)
- thymoquinone affects reactive oxygen species metabolic process, in Melanocytes, Cell Line, Tumor, Intracellular Space (PMID 34627931)
- [thymoquinone affects reactive oxygen species metabolic process] which results in increased abundance of Reactive Oxygen Species, in Melanocytes, Cell Line, Tumor, Intracellular Space (PMID 34627931)
- 2-(4-morpholinyl)-8-phenyl-4H-1-benzopyran-4-one inhibits the reaction [thymoquinone affects regulation of cAMP-dependent protein kinase activity], in Keratinocytes, Cell Line (PMID 24355171)
- Acetylcysteine inhibits the reaction [thymoquinone affects regulation of cAMP-dependent protein kinase activity], in Keratinocytes, Cell Line (PMID 24355171)
- dorsomorphin inhibits the reaction [thymoquinone affects regulation of cAMP-dependent protein kinase activity], in Keratinocytes, Cell Line (PMID 24355171)
- thymoquinone affects regulation of cAMP-dependent protein kinase activity, in Keratinocytes, Cell Line (PMID 24355171)
- thymoquinone affects regulation of ERK1 and ERK2 cascade, in Keratinocytes, Cell Line (PMID 24355171)
- U 0126 inhibits the reaction [thymoquinone affects regulation of ERK1 and ERK2 cascade], in Keratinocytes, Cell Line (PMID 24355171)
- thymoquinone affects regulation of mitochondrial membrane potential, in Urinary Bladder, Cell Line, Tumor (PMID 29981725)
- thymoquinone affects regulation of mitochondrial membrane potential, in Kidney, Cell Line, Tumor, Mitochondria (PMID 31298468)
- 2-(4-morpholinyl)-8-phenyl-4H-1-benzopyran-4-one inhibits the reaction [thymoquinone affects regulation of protein kinase B signaling], in Keratinocytes, Cell Line (PMID 24355171)
- Acetylcysteine inhibits the reaction [thymoquinone affects regulation of protein kinase B signaling], in Keratinocytes, Cell Line (PMID 24355171)
- thymoquinone affects regulation of protein kinase B signaling, in Keratinocytes, Cell Line (PMID 24355171)
- DDIT3 protein affects the reaction [thymoquinone results in increased release of cytochrome c from mitochondria], in Urinary Bladder, Cell Line, Tumor (PMID 29981725)
- thymoquinone results in increased release of cytochrome c from mitochondria, in Urinary Bladder, Cell Line, Tumor (PMID 29981725)
- thymoquinone results in increased release of cytochrome c from mitochondria, in Melanocytes, Cell Line, Tumor, Mitochondria (PMID 34627931)
- [U 0126 results in decreased response to antineoplastic agent] which results in decreased susceptibility to thymoquinone, in Hepatocytes, Cell Line, Tumor, Heterografts (PMID 34173702)
- thymoquinone affects superoxide anion generation, in Kidney, Cell Line, Tumor, Intracellular Space (PMID 31298468)
- [thymoquinone affects superoxide anion generation] which results in increased abundance of Superoxides, in Kidney, Cell Line, Tumor, Intracellular Space (PMID 31298468)
- thymoquinone inhibits the reaction [[Diclofenac affects unsaturated fatty acid biosynthetic process] which results in increased abundance of 8,11,14-Eicosatrienoic Acid], in HEK293 Cells (PMID 32220568)
- thymoquinone inhibits the reaction [[Diclofenac affects unsaturated fatty acid biosynthetic process] which results in increased abundance of Arachidonic Acid], in HEK293 Cells (PMID 32220568)
- thymoquinone inhibits the reaction [[Diclofenac affects unsaturated fatty acid biosynthetic process] which results in increased abundance of Docosahexaenoic Acids], in HEK293 Cells (PMID 32220568)
- thymoquinone inhibits the reaction [[Diclofenac affects unsaturated fatty acid biosynthetic process] which results in increased abundance of Eicosapentaenoic Acid], in HEK293 Cells (PMID 32220568)
